Regulon: LexA regulon
Organism: Actinobacillus succinogenes 130Z
Source: RegPrecise 3
Regulator type: Transcription factor
Regulation mode: repressor
Size: 10 genes in 8 operons
Method: comparative genomics reconstruction; positions are relative to the first gene's start codon
Biological process: SOS response
Effector: DNA damage
Regulator family: LexA
Regulator locus tag: Asuc_0877
Regulog: LexA - Pasteurellales

Regulated operons:
- impA. Sites: CCCTGTTTAAGAAAACAGTA at -80 (score 5.1); AACTGTAAATTAAATCACAC at -54 (score 4.4). Genes: impA (Asuc_0946): SOS-response transcriptional repressors (RecA-mediated autopeptidases).
- ruvA-ruvB. Site: AGCTGTTGTTTTATTCAGTT at -60 (score 4.1). Genes: ruvA (Asuc_1800): Holliday junction DNA helicase RuvA; ruvB (Asuc_1799): Holliday junction DNA helicase RuvB.
- uvrD. Site: TAGTGTAAATTTAAACAGAT at -30 (score 4.8). Genes: uvrD (Asuc_1268): ATP-dependent DNA helicase II.
- recN. Site: TATAATATATTTATACAGTA at -34 (score 4.2). Genes: recN (Asuc_0884): DNA repair protein RecN.
- ssb. Site: ATCTGTTAAAATATTCAGTG at -94 (score 4.6). Genes: ssb (Asuc_1880): Single-stranded DNA-binding protein.
- uvrA. Site: CACTGAATATTTTAACAGAT at -77 (score 5.1). Genes: uvrA (Asuc_1879): Excinuclease ABC subunit A.
- recA-recX. Site: TACTGTGTTTTATACCAGTT at -63 (score 5.2). Genes: recA (Asuc_0261): Recombinase A; recX (Asuc_0260): Regulatory protein RecX.
- lexA. Site: AACTGTATAGAATATCAATC at -46 (score 4.4). Genes: lexA (Asuc_0877): SOS-response repressor and protease LexA (EC 3.4.21.88).
